Reaction: (2E)-geranial + NADPH = (S)-(-)-citronellol + NADP(+)
Not balanced or not checked.
Compounds:
- (2E)-geranial (MNXM1368412; chebi:16980), C10H16O, charge 0, SMILES CC(C)=CCC/C(C)=C/C=O
- NADPH (MNXM738702; chebi:57783), C21H26N7O17P3, charge -4, SMILES NC(=O)C1=CN([C@@H]2O[C@H](COP(=O)([O-])OP(=O)([O-])OC[C@H]3O[C@@H](N4C=NC5=C4N=CN=C5N)[C@H](OP(=O)([O-])[O-])[C@@H]3O)[C@@H](O)[C@H]2O)C=CC1
- (S)-(-)-citronellol (MNXM1370709; chebi:88), C10H20O, charge 0, SMILES CC(C)=CCC[C@H](C)CCO
- NADP(+) (MNXM5; chebi:58349), C21H25N7O17P3, charge -3, SMILES NC(=O)C1=CC=C[N+]([C@@H]2O[C@H](COP(=O)([O-])OP(=O)([O-])OC[C@H]3O[C@@H](N4C=NC5=C4N=CN=C5N)[C@H](OP(=O)([O-])[O-])[C@@H]3O)[C@@H](O)[C@H]2O)=C1

The same reaction in each source database:
- ModelSEED: NADP + (-)-Citronellol = NADPH + 3 H+ + Geranial

Names: alcohol dehydrogenase [NAD(P)+]; ALCOHOL-DEHYDROGENASE-NADP+-RXN.c.metaexp.CPD-7980_GERANIAL_NADP_NADPH; alcohol dehydrogenase [NAD(P)]; alcohol:NAD(P)+ oxidoreductase; aldehyde reductase (NADPH/NADH); retinal reductase; alcohol dehydrogenase [NAD(P)(+)]
EC numbers: 1.1.1.71 (alcohol dehydrogenase [NAD(P)(+)])
Source identifiers: ModelSEED rxn36172
MetaNetX MNXR181498
